Reaction: 4 Dolichylphosphate(11subunits)D-mannose (MNXM1092910) + Glucosaminyl-acylphosphatidyl inositol(plasmodium,C18:0,C18:1,inositol-C16:0) (MNXM1092986) = 4 Dolichol(11subunits)phosphate (MNXM1092916) + Tetramannosyl-glucosaminyl-acylphosphatidyl inositol(plasmodium,C18:0,C18:1,C16:0) (MNXM1093329)
Not balanced or not checked.

The same reaction in each source database:
- BiGG: 4 H+ + 4 Dolichol(11subunits)phosphate + Tetramannosyl-glucosaminyl-acylphosphatidyl inositol(plasmodium,C18:0,C18:1,C16:0) = 4 Dolichylphosphate(11subunits)D-mannose + Glucosaminyl-acylphosphatidyl inositol(plasmodium,C18:0,C18:1,inositol-C16:0)

Names: GlcN-acylPImannosyltransferase(dol11manp),endoplasmicreticulum(lumpedreaction)

Source identifiers: BiGG GPIMT11er
MetaNetX MNXR157908
